Text mining of the figure suggests these Homo sapiens genes: PPARA, HMGCR, CPT2

Caption: Schematics of proposed pathway for beneficial effects of L-carnitine on lipid parameters. L-carnitine enhanced the mitochondrial oxidation (beta-oxidation) of long Chain-Acyl CoA. Carnitine can reduce the availability of free fatty acids (FFAs), diminish conversion of FFAs to triglycerides. L-carnitine can affect cholesterol synthesis pathway (mevalonate pathway) via inhibition of β-hydroxy β-methylglutaryl (HMG)-CoA reductase activity. Carnitine can improve lipid profile by modifying the expression of genes associated with lipid metabolism signaling including peroxisome proliferator activated receptor (PPAR α & γ), and peroxisome proliferator-activated receptor γ coactivator 1α (PGC-1α). Also, carnitine can protect LDLs from oxidative stress and promotes the synthesis of HDL via increment in Apo-A1 level. Carnitine Acylcarnitine translocase (CACT); Carnitine palmitoyi transferase II (CPT2); Carnitine palmitoyi transferase I (CPT1); Long Acyl-CoA synthetase (LACS).
Paper: The effect of L-carnitine supplementation on lipid profile in adults: an umbrella meta-analysis on interventional meta-analyses. Vali Musazadeh, et al. Front Nutr. 2023;10(NA):1214734. PMC10506516, F6
Pathway figure: Schematics of proposed pathway for beneficial effects of L-carnitine on lipid parameters
